Cross-Talk between Wnt Signaling and Src Tyrosine Kinase
Cross-Talk between Wnt Signaling and Src Tyrosine Kinase. Jung Ki Min, et al. Biomedicines. 2022 May;10(5):1112. PMC9138253, F6

Interaction between Src and Wnt signaling pathway. With Wnt stimulation, Src associates with LRP5/6 and ROR1/2 receptors and is activated. In addition, Src binding to Disheveled ensures Src activation and Src in turn phosphorylates Tyr18, 27, and 275 of Dishevelled, contributing to Wnt signaling. Furthermore, Src phosphorylates Fzd at Tyr552 to stimulate Wnt signaling. However, LRP5/6 Tyr1460 phosphorylation by Src leads to a negative regulation of Wnt signaling. In particular, Src phosphorylates β-catenin Tyr333, facilitating a nuclear translocation along with association with PKM2. Remarkably, p-Ser9 GSK-3β, which is induced by ROCK1, is able to phosphorylate Src at Ser493 and Ser51, leading to Src inactivation while phosphorylating in certain circumstances at Ser43, leading to its activation.

Automatic matches of the figure's words to Homo sapiens gene names (unchecked): RHOA, ROCK2, CTNNB1, LRP6, LRP5, SRC, GSK3B, ROCK1
